Possible Homo sapiens genes, matched automatically to the figure's text: CLTA, CLTB, PER1, SCGB1D4, CLTC

Caption: Vesicle pools and endocytic pathways at the calyx of Held. A typical presynaptic bouton of the calyx of Held contains ~550 active zones. At each active zone, 4–10 vesicle constitute the RRP and can fuse in response to a single 20 ms depolarizing pulse. An additional 10–16 vesicles are utilized following 5 min stimulation at 2 Hz, and therefore belong to the recycling pool. Roughly 320 vesicles per active zone are in the reserve pool. Three endocytic pathways exist at the calyx of Held: a fast pathway (τfast ≈ 1–2 s) triggered by single or brief trains of action potentials, a slow pathway (τslow ≈ 12–23 s) triggered by 20 ms depolarizing pulses, and an additional fast pathway (τfast ≈ 1.1–2 s) triggered by repeated 20 ms pulses or high-frequency action potential trains. The fast pathway triggered by single action potentials likely represents ultrafast endocytosis. The slow pathway is likely operated by activity-dependent bulk endocytosis and clathrin-mediated endocytosis. The additional fast pathway induced by intense stimulation might be a dynamin-independent and actin-dependent form of bulk endocytosis.
Paper: Synaptic Vesicle Endocytosis in Different Model Systems. Quan Gan, et al. Front Cell Neurosci. 2018;12:171. PMC6031744, Figure 6
Pathway figure: Vesicle pools and endocytic pathways at the calyx of Held
